MNXR144003: alpha-mannan endo-1,2-alpha-mannanase

Reaction: S. cerevisiae mannan (simplified) + H2O = a branched (1,6)-alpha-D-mannan with truncated side chain + 3-alpha-D-mannopyranosyl-alpha-D-mannopyranose
Mass and charge balanced.
Compounds:
- S. cerevisiae mannan (simplified) (MNXM166776; metacycM:Branched-alpha-1-6-mannans), C42H70O36*2, charge 0, SMILES [*]O[C@@H]1O[C@H](CO[C@@H]2O[C@H](CO[C@@H]3O[C@H](CO[C@@H]4O[C@H](CO)[C@@H](O[*])[C@H](O)[C@@H]4O)[C@@H](O)[C@H](O)[C@@H]3O)[C@@H](O)[C@H](O)[C@@H]2O[C@@H]2O[C@H](CO)[C@@H](O)[C@H](O)[C@@H]2O[C@@H]2O[C@H](CO)[C@@H](O)[C@H](O[C@@H]3O[C@H](CO)[C@@H](O)[C@H](O)[C@@H]3O)[C@@H]2O)[C@@H](O)[C@H](O)[C@@H]1O
- H2O (WATER; mnx:WATER), H2O, charge 0, SMILES [H]O[H]
- a branched (1,6)-alpha-D-mannan with truncated side chain (MNXM166777; metacycM:Branched-truncated-alpha-1-6-mannans), C30H50O26*2, charge 0, SMILES [*]O[C@@H]1O[C@H](CO[C@@H]2O[C@H](CO[C@@H]3O[C@H](CO[C@@H]4O[C@H](CO)[C@@H](O[*])[C@H](O)[C@@H]4O)[C@@H](O)[C@H](O)[C@@H]3O)[C@@H](O)[C@H](O)[C@@H]2O[C@@H]2O[C@H](CO)[C@@H](O)[C@H](O)[C@@H]2O)[C@@H](O)[C@H](O)[C@@H]1O
- 3-alpha-D-mannopyranosyl-alpha-D-mannopyranose (MNXM4325; chebi:61663), C12H22O11, charge 0, SMILES OC[C@H]1O[C@H](O[C@@H]2[C@H](O)[C@@H](O)O[C@H](CO)[C@H]2O)[C@@H](O)[C@@H](O)[C@@H]1O
EC numbers: 3.2.1.198 (alpha-mannan endo-1,2-alpha-mannanase)

The same reaction in each source database:
- MetaCyc RXN-18156: S. cerevisiae mannan (simplified) + H2O => alpha-D-mannopyranosyl-(1,3)-alpha-D-mannopyranose + a branched (1,6)-alpha-D-mannan with truncated side chain
